Glyphosate (part 4 of 4)
Rattus norvegicus, Comparative Toxicogenomics Database, MeSH D000097797

- [azoxystrobin co-treated with 2-chloro-N-(4-chlorobiphenyl-2-yl)nicotinamide co-treated with Chlorpyrifos co-treated with Glyphosate co-treated with imidacloprid co-treated with Thiabendazole] results in increased expression of UCKL1 mRNA (PMID 33854195)
- [azoxystrobin co-treated with 2-chloro-N-(4-chlorobiphenyl-2-yl)nicotinamide co-treated with Chlorpyrifos co-treated with Glyphosate co-treated with imidacloprid co-treated with Thiabendazole] results in decreased expression of UNC45A mRNA (PMID 33854195)
- [azoxystrobin co-treated with 2-chloro-N-(4-chlorobiphenyl-2-yl)nicotinamide co-treated with Chlorpyrifos co-treated with Glyphosate co-treated with imidacloprid co-treated with Thiabendazole] results in decreased expression of UOX mRNA (PMID 33854195)
- [azoxystrobin co-treated with 2-chloro-N-(4-chlorobiphenyl-2-yl)nicotinamide co-treated with Chlorpyrifos co-treated with Glyphosate co-treated with imidacloprid co-treated with Thiabendazole] results in decreased expression of USP2 mRNA (PMID 33854195)
- [azoxystrobin co-treated with 2-chloro-N-(4-chlorobiphenyl-2-yl)nicotinamide co-treated with Chlorpyrifos co-treated with Glyphosate co-treated with imidacloprid co-treated with Thiabendazole] results in increased expression of USP40 mRNA (PMID 33854195)
- [azoxystrobin co-treated with 2-chloro-N-(4-chlorobiphenyl-2-yl)nicotinamide co-treated with Chlorpyrifos co-treated with Glyphosate co-treated with imidacloprid co-treated with Thiabendazole] results in increased expression of VEGFA mRNA (PMID 33854195)
- [azoxystrobin co-treated with 2-chloro-N-(4-chlorobiphenyl-2-yl)nicotinamide co-treated with Chlorpyrifos co-treated with Glyphosate co-treated with imidacloprid co-treated with Thiabendazole] results in decreased expression of VNN3 mRNA (PMID 33854195)
- [azoxystrobin co-treated with 2-chloro-N-(4-chlorobiphenyl-2-yl)nicotinamide co-treated with Chlorpyrifos co-treated with Glyphosate co-treated with imidacloprid co-treated with Thiabendazole] results in decreased expression of VTN mRNA (PMID 33854195)
- [azoxystrobin co-treated with 2-chloro-N-(4-chlorobiphenyl-2-yl)nicotinamide co-treated with Chlorpyrifos co-treated with Glyphosate co-treated with imidacloprid co-treated with Thiabendazole] results in decreased methylation of WDR11 gene (PMID 33854195)
- [azoxystrobin co-treated with 2-chloro-N-(4-chlorobiphenyl-2-yl)nicotinamide co-treated with Chlorpyrifos co-treated with Glyphosate co-treated with imidacloprid co-treated with Thiabendazole] results in decreased expression of WEE1 mRNA (PMID 33854195)
- [azoxystrobin co-treated with 2-chloro-N-(4-chlorobiphenyl-2-yl)nicotinamide co-treated with Chlorpyrifos co-treated with Glyphosate co-treated with imidacloprid co-treated with Thiabendazole] results in increased methylation of WFDC9 gene (PMID 33854195)
- WNT5A protein results in decreased susceptibility to Glyphosate (PMID 26688330)
- [azoxystrobin co-treated with 2-chloro-N-(4-chlorobiphenyl-2-yl)nicotinamide co-treated with Chlorpyrifos co-treated with Glyphosate co-treated with imidacloprid co-treated with Thiabendazole] results in decreased methylation of YOD1 gene (PMID 33854195)
- [azoxystrobin co-treated with 2-chloro-N-(4-chlorobiphenyl-2-yl)nicotinamide co-treated with Chlorpyrifos co-treated with Glyphosate co-treated with imidacloprid co-treated with Thiabendazole] results in increased expression of ZFC3H1 mRNA (PMID 33854195)
- [azoxystrobin co-treated with 2-chloro-N-(4-chlorobiphenyl-2-yl)nicotinamide co-treated with Chlorpyrifos co-treated with Glyphosate co-treated with imidacloprid co-treated with Thiabendazole] results in increased expression of ZFP280D mRNA (PMID 33854195)
- [azoxystrobin co-treated with 2-chloro-N-(4-chlorobiphenyl-2-yl)nicotinamide co-treated with Chlorpyrifos co-treated with Glyphosate co-treated with imidacloprid co-treated with Thiabendazole] results in increased expression of ZFP36L2 mRNA (PMID 33854195)
- [azoxystrobin co-treated with 2-chloro-N-(4-chlorobiphenyl-2-yl)nicotinamide co-treated with Chlorpyrifos co-treated with Glyphosate co-treated with imidacloprid co-treated with Thiabendazole] results in increased expression of ZFP422 mRNA (PMID 33854195)
- [azoxystrobin co-treated with 2-chloro-N-(4-chlorobiphenyl-2-yl)nicotinamide co-treated with Chlorpyrifos co-treated with Glyphosate co-treated with imidacloprid co-treated with Thiabendazole] results in increased expression of ZFP455 mRNA (PMID 33854195)
- [azoxystrobin co-treated with 2-chloro-N-(4-chlorobiphenyl-2-yl)nicotinamide co-treated with Chlorpyrifos co-treated with Glyphosate co-treated with imidacloprid co-treated with Thiabendazole] results in increased expression of ZFP598 mRNA (PMID 33854195)
- [azoxystrobin co-treated with 2-chloro-N-(4-chlorobiphenyl-2-yl)nicotinamide co-treated with Chlorpyrifos co-treated with Glyphosate co-treated with imidacloprid co-treated with Thiabendazole] results in increased expression of ZMYM3 mRNA (PMID 33854195)
- [azoxystrobin co-treated with 2-chloro-N-(4-chlorobiphenyl-2-yl)nicotinamide co-treated with Chlorpyrifos co-treated with Glyphosate co-treated with imidacloprid co-treated with Thiabendazole] results in increased expression of ZMYM6 mRNA (PMID 33854195)
- [azoxystrobin co-treated with 2-chloro-N-(4-chlorobiphenyl-2-yl)nicotinamide co-treated with Chlorpyrifos co-treated with Glyphosate co-treated with imidacloprid co-treated with Thiabendazole] results in increased expression of ZRANB2 mRNA (PMID 33854195)

Effects on cell and tissue processes:
- Glyphosate results in decreased actin cytoskeleton organization, in Ileum, Epithelial Cells, Cell Line (PMID 15683179)
- Glyphosate affects adult feeding behavior (PMID 32640336)
- Glyphosate affects angiogenesis, in Uterus (PMID 34953950)
- Acetylcysteine affects the reaction [Glyphosate results in increased apoptotic chromosome condensation], in Hepatocytes (PMID 33797725)
- Glyphosate results in increased apoptotic chromosome condensation, in Hepatocytes (PMID 33797725)
- Glyphosate results in increased apoptotic process, in Prostate (PMID 27486271)
- Glyphosate affects calcium ion homeostasis, in Hippocampus (PMID 28627408)
- Glyphosate results in decreased calcium ion homeostasis, in Plasma (PMID 32145347)
- Glyphosate results in decreased calcium ion homeostasis, in Urine (PMID 32145347)
- [Glyphosate results in decreased calcium ion homeostasis] which results in decreased abundance of Calcium, in Urine (PMID 32145347)
- [Glyphosate results in decreased calcium ion homeostasis] which results in increased abundance of Calcium, in Plasma (PMID 32145347)
- 6-hydroxy-2,5,7,8-tetramethylchroman-2-carboxylic acid inhibits the reaction [Glyphosate results in increased calcium ion import across plasma membrane], in Sertoli Cells (PMID 23820267)
- Ascorbic Acid inhibits the reaction [Glyphosate results in increased calcium ion import across plasma membrane], in Sertoli Cells (PMID 23820267)
- Glyphosate results in increased calcium ion import across plasma membrane, in Sertoli Cells (PMID 23820267)
- Glyphosate results in decreased calmodulin dependent kinase signaling pathway, in Hippocampus, Pyramidal Cells, Cells, Cultured (PMID 26688330)
- WNT5A protein inhibits the reaction [Glyphosate results in decreased calmodulin dependent kinase signaling pathway], in Hippocampus, Pyramidal Cells, Cells, Cultured (PMID 26688330)
- [Glyphosate affects uterus development] which results in increased cell population proliferation, in Uterus, Stromal Cells (PMID 34813928)
- [Glyphosate affects uterus development] which results in increased cell population proliferation, in Myometrium (PMID 34813928)
- Glyphosate results in increased cell population proliferation, in Uterus (PMID 27287056)
- Glyphosate results in increased cell population proliferation, in Breast, Epithelial Cells (PMID 29746933)
- Glyphosate results in decreased cell redox homeostasis, in Liver (PMID 30821249)
- [Glyphosate results in decreased cell redox homeostasis] which results in decreased abundance of Ascorbic Acid, in Liver (PMID 30821249)
- [Glyphosate results in decreased cell redox homeostasis] which results in decreased abundance of Glutathione, in Liver (PMID 30821249)
- [Glyphosate results in decreased cell redox homeostasis] which results in decreased abundance of Sulfhydryl Compounds, in Liver (PMID 30821249)
- Quercetin inhibits the reaction [Glyphosate results in decreased cell redox homeostasis], in Liver (PMID 30821249)
- Quercetin inhibits the reaction [[Glyphosate results in decreased cell redox homeostasis] which results in decreased abundance of Ascorbic Acid], in Liver (PMID 30821249)
- Quercetin inhibits the reaction [[Glyphosate results in decreased cell redox homeostasis] which results in decreased abundance of Glutathione], in Liver (PMID 30821249)
- Quercetin inhibits the reaction [[Glyphosate results in decreased cell redox homeostasis] which results in decreased abundance of Sulfhydryl Compounds], in Liver (PMID 30821249)
- Glyphosate results in decreased cellular amino acid homeostasis, in Serum (PMID 27916585)
- Glyphosate affects cellular metabolic process, in Cerebellum, Cells, Cultured (PMID 33512083)
- Glyphosate results in decreased cellular metabolic process, in Thyroid Gland, Cell Line (PMID 36462676)
- Glyphosate affects cellular nitric oxide homeostasis, in Liver (PMID 21784030)
- Glyphosate results in increased collagen fibril organization, in Breast (PMID 29746933)
- Glyphosate affects creatinine metabolic process, in Serum (PMID 37001608)
- [Glyphosate affects creatinine metabolic process] which results in increased abundance of Creatinine, in Serum (PMID 37001608)
- Glyphosate affects decidualization, in Uterus (PMID 27486271)
- Acetylcysteine inhibits the reaction [[Glyphosate results in increased detection of oxidative stress] which results in increased abundance of Malondialdehyde], in Liver (PMID 33797725)
- Glyphosate results in increased detection of oxidative stress (PMID 28627408)
- Glyphosate results in increased detection of oxidative stress, in Liver (PMID 33797725)
- Glyphosate results in increased detection of oxidative stress, in Testis (PMID 34906888)
- [Glyphosate results in increased detection of oxidative stress] which results in increased abundance of Malondialdehyde, in Liver (PMID 33797725)
- [Glyphosate results in increased detection of oxidative stress] which results in increased abundance of Malondialdehyde, in Testis (PMID 34906888)
- Glyphosate affects developmental process involved in reproduction (PMID 20012598)
- Glyphosate affects DNA methylation on cytosine, in Spermatozoa, Cell Nucleus (PMID 31011160)
- Glyphosate affects DNA methylation on cytosine, in Spermatozoa, Mitochondria (PMID 31011160)
- Glyphosate results in increased DNA methylation on cytosine within a CG sequence, in Liver (PMID 34850229)
- Glyphosate affects drinking behavior (PMID 34474092, 38314887)
- Glyphosate affects embryo implantation, in Embryo, Mammalian (PMID 27486271)
- Glyphosate results in decreased embryo implantation, in Uterus (PMID 32640336)
- Glyphosate results in decreased establishment of endothelial barrier, in Ileum, Epithelial Cells, Cell Line (PMID 15683179)
- Glyphosate results in decreased establishment of neuroblast polarity, in Hippocampus, Pyramidal Cells, Cells, Cultured (PMID 26688330)
- WNT5A protein inhibits the reaction [Glyphosate results in decreased establishment of neuroblast polarity], in Hippocampus, Pyramidal Cells, Cells, Cultured (PMID 26688330)
- Glyphosate results in decreased establishment of Sertoli cell barrier, in Blood-Testis Barrier (PMID 34906888)
- Glyphosate affects estrogen metabolic process, in Serum (PMID 32640336, 34813928)
- [Glyphosate affects estrogen metabolic process] which results in increased abundance of Estradiol, in Serum (PMID 32640336, 34813928)
- Glyphosate affects estrous cycle, in Uterus (PMID 34813928)
- Glyphosate affects feeding behavior (PMID 38314887)
- Glyphosate results in increased female pregnancy (PMID 34474092)
- Glyphosate results in decreased glutathione biosynthetic process, in Hippocampus (PMID 28627408)
- Glyphosate affects glutathione metabolic process, in Intestine, Small, Jejunum (PMID 32045792)
- [Glyphosate affects glutathione metabolic process] which results in decreased abundance of Glutathione, in Intestine, Small, Jejunum (PMID 32045792)
- Glyphosate results in decreased glutathione peroxidase activity, in Intestine, Small, Jejunum (PMID 32045792)
- Glyphosate results in decreased glutathione peroxidase activity, in Intestine, Small, Ileum (PMID 32045792)
- Glyphosate affects histidine metabolic process, in Blood (PMID 33512083)
- Glyphosate results in decreased histone H3-K27 trimethylation, in Uterus (PMID 30391669)
- [Glyphosate results in decreased histone H3-K27 trimethylation] which affects the expression of ESR1 mRNA alternative form, in Uterus (PMID 30391669)
- Glyphosate results in increased histone H3-K9 acetylation, in Uterus (PMID 30391669)
- [Glyphosate results in increased histone H3-K9 acetylation] which affects the expression of ESR1 mRNA alternative form, in Uterus (PMID 30391669)
- Glyphosate results in increased histone H4 acetylation, in Uterus (PMID 30391669)
- [Glyphosate results in increased histone H4 acetylation] which affects the expression of ESR1 mRNA alternative form, in Uterus (PMID 30391669)
- Glyphosate results in decreased homotypic cell-cell adhesion, in Thyroid Gland, Cell Line, Spheroids, Cellular (PMID 36462676)
- Glyphosate results in increased host-mediated regulation of intestinal microbiota composition, in Feces (PMID 29843725)
- Glyphosate results in increased lactation (PMID 32640336)
- Acetylcysteine inhibits the reaction [Glyphosate results in increased L-aspartate:2-oxoglutarate aminotransferase activity], in Serum (PMID 33797725)
- Glyphosate results in increased L-aspartate:2-oxoglutarate aminotransferase activity, in Serum (PMID 33797725)
- Glyphosate results in increased leukocyte migration involved in inflammatory response, in Kidney (PMID 37001608)
- Glyphosate affects lipid catabolic process, in Intestine, Small, Ileum (PMID 32045792)
- [Glyphosate affects lipid catabolic process] which results in increased abundance of Malondialdehyde, in Intestine, Small, Ileum (PMID 32045792)
- Glyphosate results in increased lipid droplet formation, in Hepatocytes (PMID 33797725)
- Glyphosate results in decreased lipid homeostasis, in Serum (PMID 27916585)
- [Glyphosate results in decreased lipid homeostasis] which results in decreased abundance of acylcarnitine, in Serum (PMID 27916585)
- [Glyphosate results in decreased lipid homeostasis] which results in increased abundance of Lysophosphatidylcholines, in Serum (PMID 27916585)
- [Glyphosate results in decreased lipid homeostasis] which results in increased abundance of Phosphatidylcholines, in Serum (PMID 27916585)
- Glyphosate results in increased lipid oxidation, in Bone and Bones (PMID 32145347)
- Glyphosate results in increased lipid oxidation, in Liver (PMID 30821249)
- [Glyphosate results in increased lipid oxidation] which results in increased abundance of Malondialdehyde, in Bone and Bones (PMID 32145347)
- [Glyphosate results in increased lipid oxidation] which results in increased abundance of Malondialdehyde, in Liver (PMID 30821249)
- Quercetin inhibits the reaction [Glyphosate results in increased lipid oxidation], in Liver (PMID 30821249)
- Quercetin inhibits the reaction [[Glyphosate results in increased lipid oxidation] which results in increased abundance of Malondialdehyde], in Liver (PMID 30821249)
- Glyphosate results in increased macrophage migration, in Uterus (PMID 34953950)
- Glyphosate results in increased mammary duct terminal end bud growth, in Breast (PMID 29746933)
- Glyphosate affects mammary gland development, in Mammary Glands, Animal (PMID 30447247)
- Glyphosate results in increased mast cell migration, in Uterus (PMID 34953950)
- [Glyphosate results in increased membrane lipid catabolic process] which results in increased abundance of Malondialdehyde, in Liver (PMID 25403740)
- Glyphosate affects metabolic process, in Serum (PMID 31226268)
- Acetylcysteine affects the reaction [Glyphosate results in decreased mitochondrion organization], in Hepatocytes, Mitochondria (PMID 33797725)
- Glyphosate results in decreased mitochondrion organization, in Hepatocytes, Mitochondria (PMID 33797725)
- Glyphosate affects mitotic cell cycle process, in Hepatocytes (PMID 33797725)
- Acetylcysteine inhibits the reaction [Glyphosate results in increased necrotic cell death], in Hepatocytes (PMID 33797725)
- Glyphosate results in increased necrotic cell death, in Hepatocytes (PMID 33797725)
- Glyphosate results in increased negative regulation of catalase activity, in Testis (PMID 39922324)
- Glyphosate results in increased negative regulation of glutamate uptake involved in transmission of nerve impulse, in Hippocampus (PMID 24636977)
- Glyphosate results in increased negative regulation of glutathione biosynthetic process, in Hippocampus (PMID 24636977)
- Glyphosate results in increased negative regulation of glutathione peroxidase activity, in Liver (PMID 30821249)
- Quercetin inhibits the reaction [Glyphosate results in increased negative regulation of glutathione peroxidase activity], in Liver (PMID 30821249)
- [Surface-Active Agents co-treated with Glyphosate] results in increased negative regulation of mitochondrial membrane permeability involved in apoptotic process, in Heart, Myocytes, Cardiac, Cell Line, Mitochondria (PMID 23099315)
- Glyphosate results in increased negative regulation of mitochondrial membrane potential, in Spermatozoa, Mitochondrial Membranes (PMID 39922324)
- Glyphosate results in increased negative regulation of organ growth, in Bone and Bones (PMID 32145347)
- Glyphosate results in increased negative regulation of superoxide dismutase activity, in Bone and Bones (PMID 32145347)
- Glyphosate results in increased negative regulation of superoxide dismutase activity, in Liver (PMID 30821249)
- Glyphosate results in increased negative regulation of superoxide dismutase activity, in Testis (PMID 39922324)
- Quercetin inhibits the reaction [Glyphosate results in increased negative regulation of superoxide dismutase activity], in Liver (PMID 30821249)
- [Glyphosate co-treated with Atrazine] results in increased negative regulation of testosterone biosynthetic process, in Plasma (PMID 25403740)
- Glyphosate results in increased negative regulation of testosterone biosynthetic process (PMID 20012598)
- Glyphosate results in increased negative regulation of testosterone biosynthetic process, in Plasma (PMID 25403740)
- Glyphosate results in increased negative regulation of testosterone secretion, in Blood, Serum (PMID 39922324)
- Glyphosate results in increased negative regulation of thyroid hormone generation, in Thyroid Gland (PMID 32145347)
- [Glyphosate results in increased negative regulation of thyroid hormone generation] which results in decreased secretion of Thyroxine, in Thyroid Gland (PMID 32145347)
- [Glyphosate results in increased negative regulation of thyroid hormone generation] which results in decreased secretion of Triiodothyronine, in Thyroid Gland (PMID 32145347)
- Glyphosate affects phosphatidylcholine metabolic process, in Blood (PMID 33512083)
- Glyphosate results in increased phosphorus metabolic process, in Plasma (PMID 32145347)
- [Glyphosate results in increased phosphorus metabolic process] which results in decreased abundance of Phosphorus, in Plasma (PMID 32145347)
- BECN1 gene mutant form inhibits the reaction [Glyphosate results in increased positive regulation of apoptotic process], in PC12 Cells (PMID 22504123)
- Glyphosate results in increased positive regulation of apoptotic process, in PC12 Cells (PMID 22504123)
- Glyphosate results in increased positive regulation of apoptotic process, in Sertoli Cells (PMID 22200534)
- Glyphosate results in increased positive regulation of apoptotic process, in Germ Cells (PMID 22200534)
- [Surface-Active Agents co-treated with Glyphosate] results in increased positive regulation of apoptotic process, in Heart, Myocytes, Cardiac, Cell Line, Mitochondria (PMID 23099315)
- BECN1 gene mutant form inhibits the reaction [Glyphosate results in increased positive regulation of autophagic cell death], in PC12 Cells (PMID 22504123)
- Glyphosate results in increased positive regulation of autophagic cell death, in PC12 Cells (PMID 22504123)
- Cytochalasin D inhibits the reaction [Glyphosate results in decreased positive regulation of axon extension], in Hippocampus, Pyramidal Cells, Cells, Cultured (PMID 26688330)
- Glyphosate results in decreased positive regulation of axon extension, in Hippocampus, Pyramidal Cells, Cells, Cultured (PMID 26688330)
- WNT5A protein inhibits the reaction [Glyphosate results in decreased positive regulation of axon extension], in Hippocampus, Pyramidal Cells, Cells, Cultured (PMID 26688330)
- Glyphosate results in decreased positive regulation of collateral sprouting, in Hippocampus, Pyramidal Cells, Cells, Cultured (PMID 26688330)
- WNT5A protein inhibits the reaction [Glyphosate results in decreased positive regulation of collateral sprouting], in Hippocampus, Pyramidal Cells, Cells, Cultured (PMID 26688330)
- Glyphosate results in decreased positive regulation of dendrite extension, in Hippocampus, Pyramidal Cells, Cells, Cultured (PMID 26688330)
- WNT5A protein inhibits the reaction [Glyphosate results in decreased positive regulation of dendrite extension], in Hippocampus, Pyramidal Cells, Cells, Cultured (PMID 26688330)
- Glyphosate results in decreased positive regulation of dendrite morphogenesis, in Hippocampus, Pyramidal Cells, Cells, Cultured (PMID 26688330)
- WNT5A protein inhibits the reaction [Glyphosate results in decreased positive regulation of dendrite morphogenesis], in Hippocampus, Pyramidal Cells, Cells, Cultured (PMID 26688330)
- Glyphosate results in increased positive regulation of DNA catabolic process, in Liver (PMID 30821249)
- Quercetin inhibits the reaction [Glyphosate results in increased positive regulation of DNA catabolic process], in Liver (PMID 30821249)
- Glyphosate results in increased positive regulation of DNA methylation, in Liver (PMID 34850229)
- Dizocilpine Maleate inhibits the reaction [Glyphosate results in increased positive regulation of dopamine biosynthetic process], in Brain, Neostriatum (PMID 38828527)
- Glyphosate results in increased positive regulation of dopamine biosynthetic process, in Brain, Neostriatum (PMID 38828527)
- Mecamylamine inhibits the reaction [Glyphosate results in increased positive regulation of dopamine biosynthetic process], in Brain, Neostriatum (PMID 38828527)
- Glyphosate results in increased positive regulation of glutamate secretion, neurotransmission, in Hippocampus, Neurons (PMID 24636977)
- Glyphosate results in increased positive regulation of hydrogen peroxide biosynthetic process, in Liver (PMID 30821249)
- Quercetin inhibits the reaction [Glyphosate results in increased positive regulation of hydrogen peroxide biosynthetic process], in Liver (PMID 30821249)
- Glyphosate results in increased positive regulation of lipid catabolic process, in Ovary (PMID 37328116)
- Glyphosate results in increased positive regulation of lipid catabolic process, in Testis (PMID 39922324)
- Glyphosate results in increased positive regulation of neuron death, in Hippocampus, Pyramidal Cells, Cells, Cultured (PMID 26688330)
- Glyphosate results in increased positive regulation of progesterone secretion, in Blood, Plasma (PMID 37328116)
- Glyphosate results in decreased positive regulation of Wnt signaling pathway, calcium modulating pathway, in Hippocampus, Pyramidal Cells, Cells, Cultured (PMID 26688330)
- WNT5A protein inhibits the reaction [Glyphosate results in decreased positive regulation of Wnt signaling pathway, calcium modulating pathway], in Hippocampus, Pyramidal Cells, Cells, Cultured (PMID 26688330)
- Glyphosate affects progesterone metabolic process, in Serum (PMID 34813928)
- [Glyphosate affects progesterone metabolic process] which results in decreased abundance of Progesterone, in Serum (PMID 34813928)
- Glyphosate results in increased protein oxidation, in Liver (PMID 30821249)
- Quercetin inhibits the reaction [Glyphosate results in increased protein oxidation], in Liver (PMID 30821249)
- Acetylcysteine inhibits the reaction [[Glyphosate affects reactive oxygen species metabolic process] which results in increased abundance of Reactive Oxygen Species], in Sertoli Cells, Cells, Cultured (PMID 34906888)
- Glyphosate affects reactive oxygen species metabolic process, in Thyroid Gland, Cell Line (PMID 36462676)
- Glyphosate affects reactive oxygen species metabolic process, in Thyroid Gland, Cell Line, Spheroids, Cellular (PMID 36462676)
- Glyphosate affects reactive oxygen species metabolic process, in Sertoli Cells, Cells, Cultured (PMID 34906888)
- [Glyphosate affects reactive oxygen species metabolic process] which results in increased abundance of Reactive Oxygen Species, in Thyroid Gland, Cell Line (PMID 36462676)
- [Glyphosate affects reactive oxygen species metabolic process] which results in increased abundance of Reactive Oxygen Species, in Thyroid Gland, Cell Line, Spheroids, Cellular (PMID 36462676)
- [Glyphosate affects reactive oxygen species metabolic process] which results in increased abundance of Reactive Oxygen Species, in Sertoli Cells, Cells, Cultured (PMID 34906888)
- NOX1 protein affects the reaction [[Glyphosate affects reactive oxygen species metabolic process] which results in increased abundance of Reactive Oxygen Species], in Sertoli Cells, Cells, Cultured (PMID 34906888)
- Glyphosate affects regulation of morphogenesis of an epithelium, in Uterus (PMID 27463640)
- Glyphosate affects reproductive process, in Uterus (PMID 31550491)
- Glyphosate affects sarcosine metabolic process, in Blood (PMID 33512083)
- Glyphosate affects seminiferous tubule development, in Seminiferous Tubules (PMID 20012598)
- [Atrazine co-treated with Glyphosate] results in decreased spermatid development, in Epididymis, Testis (PMID 25403740)
- Glyphosate results in decreased spermatid development, in Epididymis, Testis (PMID 25403740)
- [Atrazine co-treated with Glyphosate] results in decreased spermatogenesis, in Epididymis, Testis (PMID 25403740)
- Glyphosate affects spermatogenesis, in Seminiferous Tubules (PMID 34864054)
- Glyphosate results in decreased spermatogenesis, in Testis (PMID 39922324)
- Glyphosate results in decreased spermatogenesis, in Epididymis, Spermatozoa (PMID 34906888)
- Glyphosate results in decreased spermatogenesis, in Epididymis, Testis (PMID 25403740)
- Glyphosate affects spermine metabolic process, in Blood (PMID 33512083)
- [Atrazine co-treated with Glyphosate] results in decreased sperm motility, in Epididymis, Testis (PMID 25403740)
- Glyphosate results in decreased sperm motility, in Spermatozoa (PMID 34906888)
- Glyphosate results in decreased sperm motility, in Epididymis, Testis (PMID 25403740)
- Glyphosate results in decreased sperm motility, in Testis, Spermatozoa (PMID 39922324)
- Glyphosate affects sphingolipid metabolic process, in Blood (PMID 33512083)
- [Glyphosate co-treated with Zineb] results in decreased steroid biosynthetic process, in Testis (PMID 23465731)
- Thioctic Acid inhibits the reaction [[Glyphosate co-treated with Zineb] results in decreased steroid biosynthetic process], in Testis (PMID 23465731)
- Glyphosate affects superoxide dismutase activity, in Hippocampus (PMID 28627408)
- Glyphosate results in decreased superoxide dismutase activity, in Intestine, Small, Duodenum (PMID 32045792)
- Glyphosate affects synaptic transmission, cholinergic, in Hippocampus (PMID 28627408)
- Glyphosate affects synaptic transmission, glutamatergic, in Hippocampus (PMID 28627408)
- Glyphosate affects tyrosine metabolic process, in Blood (PMID 33512083)
- Glyphosate affects urea metabolic process, in Serum (PMID 37001608)
- [Glyphosate affects urea metabolic process] which results in decreased abundance of Urea, in Serum (PMID 37001608)
- Glyphosate affects uterus development, in Uterus (PMID 34813928)
- Glyphosate results in increased vitamin D metabolic process, in Plasma (PMID 32145347)
- [Glyphosate results in increased vitamin D metabolic process] which results in decreased abundance of Vitamin D, in Plasma (PMID 32145347)
